Slc39a8 (MGI:MGI:1914797)
GO-CAM causal activity model. Organism: Mus musculus.

Annotated activities:
- Slc39a8 acts causally upstream of or within cadmium ion transmembrane transport [direct assay: PMID 15722412]
Other statements:
- Slc39a8 (located in plasma membrane) [direct assay: PMID 15722412]